Relations of Homo sapiens PARP4 in Comparative Toxicogenomics Database, through Pathway Commons
This database curates links between chemicals and genes. Its gene-to-gene pairs are inferred by rule, often only because both genes are linked to the same chemical, so the cited papers may not show a direct effect.

PARP4 has its state changed by AQP7 [PMID 11972053, 32406909]; AQP9 [PMID 11972053, 19341753, 32406909]; AS3MT [PMID 28537708, 32406909]; CTSL [PMID 23968587, 32406909]; CYP2A6 [PMID 23825647]; GSTO1 [PMID 16930657, 32406909]; PNP [PMID 12928150, 19248796, 32406909]; SLCO1B1 [PMID 16479312, 32406909].
PARP4 is affected by (-)-epigallocatechin 3-gallate [PMID 22079256]; 17beta-estradiol [PMID 22574217]; 3,3',5-triiodo-L-thyronine [PMID 23397585]; CGP 52608 [PMID 28238834]; Copper [PMID 30911355]; Lithium [PMID 19949822]; Nicotine [PMID 23825647]; Tanshinone I [PMID 15849732, 16955220]; aristolochic acid A [PMID 33212167]; arsenite(3-) [PMID 23974009, 32406909]; caffeine [PMID 35688186]; chelator [PMID 30911355]; copper(II) oxide [PMID 22077320]; copper(II) sulfate [PMID 19549813]; doxorubicin [PMID 29803840]; hydrogen peroxide [PMID 21179406]; ivermectin [PMID 32959892]; leflunomide [PMID 28988120]; nickel atom [PMID 23195993]; paracetamol [PMID 21420995, 29067470]; paraoxon [PMID 24413757]; potassium chromate [PMID 22079256]; potassium dichromate [PMID 23718831]; sunitinib [PMID 31533062]; uranium atom [PMID 15672453].
PARP4 is affected by valproic acid [PMID 29154799].
PARP4 is in a complex with G3BP1; RORA.